Organism: Renibacterium salmoninarum (strain ATCC 33209 / DSM 20767 / JCM 11484 / NBRC 15589 / NCIMB 2235)

Sub-pathway: protein N(6)-(lipoyl)lysine from octanoyl-[acyl-carrier-protein]
Step 1 of 2: Octanoyltransferase, gene lipB (RSal33209_2442), UniProt A9WS39, EC 2.3.1.181
  octanoyl-[ACP] + L-lysyl-[protein] = N(6)-octanoyl-L-lysyl-[protein] + holo-[ACP] + H(+) [RHEA:17665]
  Location: Cytoplasm
  Evidence for the pathway: by sequence model

Pathway: protein lipoylation via endogenous pathway (protein modification) in Renibacterium salmoninarum (strain ATCC 33209 / DSM 20767 / JCM 11484 / NBRC 15589 / NCIMB 2235).
